Ortholog: type VI secretion system protein ImpH
KEGG ortholog K11895
Symbol: impH, vasB

## Pathways
  Biofilm formation - Pseudomonas aeruginosa (map02025)

## Functional classification
  KEGG Orthology (KO) > Brite Hierarchies > Protein families: signaling and cellular processes > Secretion system
  Secretion system > Type VI secretion system > Imp/Vas secretion system core components

## Genes in model organisms
  Pseudomonas aeruginosa PAO1: PA0089, PA1661, PA2370

## Cross-references
  COG: COG3520
  TC: 3.A.23.1

## References
  Filloux A et al. The bacterial type VI secretion machine: yet another player for protein transport across membranes. Microbiology 154:1570-83 (2008) doi:10.1099/mic.0.2008/016840-0
  Coulthurst SJ. The Type VI secretion system - a widespread and versatile cell targeting system. Res Microbiol 164:640-54 (2013) doi:10.1016/j.resmic.2013.03.017
